Umod (MGI:MGI:102674)
GO-CAM causal activity model. Organism: Mus musculus.

Annotated activities:
- Umod acts causally upstream of or within chemical homeostasis [mutant phenotype: PMID 17264314]
- Umod acts causally upstream of or within urea transmembrane transport [mutant phenotype: PMID 17264314]
Other statements:
- Umod (located in apical plasma membrane (part of distal convoluted tubule)) [direct assay: PMID 21397062]
- Umod (located in apical plasma membrane (part of loop of Henle distal straight tubule)) [direct assay: PMID 21397062]
- Umod (located in apical plasma membrane) [sequence similarity: PMID 18025791]